MNXR167597: very-long-chain (3R)-3-hydroxyacyl-CoA dehydratase

Reaction: (2E,15Z)-tetracosadienoyl-CoA + H2O = (3R)-hydroxy-(15Z)-tetracosenoyl-CoA
Mass and charge balanced.
EC numbers: 4.2.1.134 (very-long-chain (3R)-3-hydroxyacyl-CoA dehydratase)

The same reaction in each source database:
- MetaCyc RXN-20377: (3R,15Z)-3-hydroxytetracos-15-enoyl-CoA => (2E,15Z)-tetracos-2,15-dienoyl-CoA + H2O
- Rhea 39271: (3R)-hydroxy-(15Z)-tetracosenoyl-CoA = (2E,15Z)-tetracosadienoyl-CoA + H2O
